Regulator: serotonin
Type: small molecule
Organism: Homo sapiens
Identifier: CHEBI:28790

Targets:
1. serotonin (small molecule) up-regulates the activity of AANAT by chemical activation. PMID 22775292
2. serotonin (small molecule) up-regulates the activity of HTR1A by chemical activation. PMID 9550290, PMID 9760039, PMID 25601315
3. serotonin (small molecule) up-regulates the activity of HTR1B by chemical activation. PMID 25601315
4. serotonin (small molecule) up-regulates the activity of HTR1D by chemical activation. PMID 25601315
5. serotonin (small molecule) up-regulates the activity of HTR1E by chemical activation. PMID 25601315
6. serotonin (small molecule) up-regulates the activity of HTR1F by chemical activation. PMID 25601315
7. serotonin (small molecule) up-regulates the activity of HTR2A by chemical activation. PMID 25601315
8. serotonin (small molecule) up-regulates the activity of HTR2B by chemical activation. PMID 25601315
9. serotonin (small molecule) up-regulates the activity of HTR2C by chemical activation. PMID 25601315
10. serotonin (small molecule) up-regulates the activity of HTR3A by chemical activation. PMID 25601315
11. serotonin (small molecule) up-regulates the activity of HTR3B by chemical activation. PMID 25601315
12. serotonin (small molecule) up-regulates the activity of HTR3C by chemical activation. PMID 25601315
13. serotonin (small molecule) up-regulates the activity of HTR3D by chemical activation. PMID 25601315
14. serotonin (small molecule) up-regulates the activity of HTR3E by chemical activation. PMID 25601315
15. serotonin (small molecule) up-regulates the activity of HTR4 by chemical activation. PMID 25601315
16. serotonin (small molecule) up-regulates the activity of HTR5A by chemical activation. PMID 25601315
17. serotonin (small molecule) up-regulates the activity of HTR6 by chemical activation. PMID 25601315
18. serotonin (small molecule) up-regulates the activity of HTR7 by chemical activation. PMID 25601315
19. serotonin (small molecule) up-regulates the quantity of 3,4-dihydroxyphenylacetaldehyde (small molecule) as its precursor. PMID 31024440